# References for The Arsenical Resistance-3 (ACR3) Family (TC 2.A.59)

Aaltonen, E.K., and M. Silow. (2008). Transmembrane topology of the Acr3 family arsenite transporter from Bacillus subtilis. Biochim. Biophys. Acta. 1778: 963-973.
Baker-Austin, C., M. Dopson, M. Wexler, R.G. Sawers, A. Stemmler, B.P. Rosen, and P.L. Bond. (2007). Extreme arsenic resistance by the acidophilic archaeon 'Ferroplasma acidarmanus' Fer1. Extremophiles 11: 425-434.
Castillo, R. and M.H. Saier. (2010). Functional Promiscuity of Homologues of the Bacterial ArsA ATPases. Int J Microbiol 2010: 187373.
Fu, H.L., B.P. Rosen, and H. Bhattacharjee. (2010). Biochemical characterization of a novel ArsA ATPase complex from Alkaliphilus metalliredigens QYMF. FEBS Lett. 584: 3089-3094.
Fu, H.L., Y. Meng, E. Ordóñez, A.F. Villadangos, H. Bhattacharjee, J.A. Gil, L.M. Mateos, and B.P. Rosen. (2009). Properties of arsenite efflux permeases (Acr3) from Alkaliphilus metalliredigens and Corynebacterium glutamicum. J. Biol. Chem. 284: 19887-19895.
Lv, P., Y. Shang, Y. Zhang, W. Wang, Y. Liu, D. Su, W. Wang, C. Li, C. Ma, and C. Yang. (2022). Structural basis for the arsenite binding and translocation of Acr3 antiporter with NhaA folding pattern. FASEB J. 36: e22659.
Maciaszczyk-Dziubinska E., Migocka M., Wawrzycka D., Markowska K. and Wysocki R. (2014). Multiple cysteine residues are necessary for sorting and transport activity of the arsenite permease Acr3p from Saccharomyces cerevisiae. Biochim Biophys Acta. 1838(3):747-55.
Maciaszczyk-Dziubinska, E., M. Migocka, and R. Wysocki. (2011). Acr3p is a plasma membrane antiporter that catalyzes As(III)/H+ and Sb(III)/H+ exchange in Saccharomyces cerevisiae. Biochim. Biophys. Acta. 1808: 1855-1859.
Mansour, N.M., M. Sawhney, D.G. Tamang, C. Vogl, and M.H. Saier, Jr. (2007). The bile/arsenite/riboflavin transporter (BART) superfamily. FEBS J. 274: 612-629.
Markowska K., Maciaszczyk-Dziubinska E., Migocka M., Wawrzycka D. and Wysocki R. (2015). Identification of critical residues for transport activity of Acr3p, the Saccharomyces cerevisiae As(III)/H+ antiporter. Mol Microbiol. 98(1):162-74.
Ramos, J., J. Ariño, and H. Sychrová. (2011). Alkali-metal-cation influx and efflux systems in nonconventional yeast species. FEMS Microbiol. Lett. 317: 1-8.
Sato, T. and Y. Kobayashi. (1998). The ars operon in the skin element of Bacillus subtilis confers resistance to arsenate and arsenite. J. Bacteriol. 180: 1655-1661.
Villadangos, A.F., H.L. Fu, J.A. Gil, J. Messens, B.P. Rosen, and L.M. Mateos. (2012). Efflux permease CgAcr3-1 of Corynebacterium glutamicum is an arsenite-specific antiporter. J. Biol. Chem. 287: 723-735.
Wawrzycka, D., K. Markowska, E. Maciaszczyk-Dziubinska, M. Migocka, and R. Wysocki. (2016). Transmembrane topology of the arsenite permease Acr3 from Saccharomyces cerevisiae. Biochim. Biophys. Acta. 1859: 117-125. [Epub: Ahead of Print]
Wysocki, R., P. Bobrowicz, and S. Ulaszewski. (1997). The Saccharomyces cerevisiae ACR3 gene encodes a putative membrane protein involved in arsenite transport. J. Biol. Chem. 272: 30061-30066.
Xia, X., V.L. Postis, M. Rahman, G.S. Wright, P.C. Roach, S.E. Deacon, J.C. Ingram, P.J. Henderson, J.B. Findlay, S.E. Phillips, M.J. McPherson, and S.A. Baldwin. (2008). Investigation of the structure and function of a Shewanella oneidensis arsenical-resistance family transporter. Mol. Membr. Biol. 25: 691-705.
Yang, H.C., H.L. Fu, Y.F. Lin, and B.P. Rosen. (2012). Pathways of arsenic uptake and efflux. Curr Top Membr 69: 325-358.